TRAF6 (TNF receptor associated factor 6)
Homo sapiens, PhosphoSitePlus regulatory sites

Protein type: EC 6.3.2.-; Ligase; UBIQUITIN LIGASE; Ubiquitin conjugating system; Ubiquitin ligase
UniProt: Q9Y4K3

Modified sites with a known effect (8):
- Y68 phosphorylation: DPPLESKyECPICLM | function: ubiquitination; enzymatic activity, induced | note: inhibits ubiquitination and induces AEP activity | PMID 37977223
- K124 ubiquitylation: LFPDNFAkREILSLM | function: protein degradation; molecular association, regulation; ubiquitination; phosphorylation | process: cell differentiation, induced; transcription, induced; signaling pathway regulation | protein binding: UBL4A (induced) | note: UBL4A promotes K63-linked ubiquitination of TRAF6; induces IKB phosphorylation and degradation, thus inducing NF-kB signaling; activation of NFkB and IKK, signaling in osteoclast differentiation, induces NEMO ubiquitination | PMID 17135271; 19825828; 31451677
- T266 phosphorylation: ARHLQENtQSHMRML | function: protein degradation; protein stabilization; ubiquitination | process: carcinogenesis, induced; cell motility, induced; autophagy, inhibited | note: stabilises CTNNB1 | PMID 30806153
- Y288 phosphorylation: SVIPDSGyISEVRNF | function: activity, induced; ubiquitination; enzymatic activity, induced | protein binding: TAK1 (induced); TAB2 (induced) | note: inhibits ubiquitination and induces AEP activity | PMID 32403971; 37977223
- Y326 phosphorylation: KMETQSMyVSELKRT | function: ubiquitination; enzymatic activity, induced | note: inhibits ubiquitination and induces AEP activity | PMID 37977223
- Y353 phosphorylation: AQQCNGIyIWKIGNF | function: ubiquitination; enzymatic activity, induced | note: inhibits ubiquitination and induces AEP activity | PMID 37977223
- Y381 phosphorylation: VIHSPGFyTGKPGYK | function: ubiquitination; enzymatic activity, induced | note: inhibits ubiquitination and induces AEP activity | PMID 37977223
- Y473 phosphorylation: RNPKGFGyVTFMHLE | function: ubiquitination; enzymatic activity, induced | note: inhibits ubiquitination and induces AEP activity | PMID 37977223
